24-Methylenecholesterol
KEGG compound C15781

[Properties]
* Formula: C28H46O
* Exact mass: 398.3549
* Mol weight: 398.66

[Reactions]
* Desmosterol + S-Adenosyl-L-methionine <=> 24-Methylenecholesterol + S-Adenosyl-L-homocysteine (R03725)
* 5-Dehydroepisterol <=> 24-Methylenecholesterol (R07492, EC 1.3.1.21)
* 24-Methylenecholesterol + NADPH + H+ <=> Campesterol + NADP+ (R07493, EC 1.3.1.-)
* 24-Methylenecholesterol + NADPH + H+ <=> 24-epi-Campesterol + NADP+ (R11096, EC 1.3.1.-)

[Pathways]
* Steroid biosynthesis (map00100)
* Metabolic pathways (map01100)
* Biosynthesis of secondary metabolites (map01110)

[Modules]
* Phytosterol biosynthesis, squalene 2,3-epoxide => campesterol/sitosterol (M00917)

[Classification]
* Lipids > ST  Sterol lipids > ST01 Sterols > ST0103 Ergosterols and C24-methyl derivatives

[Cross-references]
* CAS: 474-63-5
* PubChem: 47205106
* ChEBI: 19812
* LIPIDMAPS: LMST01030099
* KNApSAcK: C00007271
* PDB-CCD: 94R[PDBj]
* J-GLOBAL: J12.062F
